Organism: Mus musculus

Receptors in cell-cell communication lists:
1. Adgre5 (Adhesion G protein-coupled receptor E5): listed by CellChatDB v2; ADGRE signalling; cell-cell contact; PMID 31462748

Ligand: Lpar1
Protein name: Lysophosphatidic acid receptor 1